COVID-19 immunotherapy A mathematical model (BioModels MODEL2202230002)

The pandemic caused by SARS-CoV-2 is responsible for terrible health devastation with profoundly harmful consequences for the economic, social and political activities of communities on a global scale. Extraordinary efforts have been made by the world scientific community, who, in solidarity, shared knowledge so that effective vaccines could be produced quickly. However, it is still important to study therapies that can reduce the risk, until group immunity is reached, which, globally, will take a time that is still difficult to predict. On the other hand, the immunity time guaranteed by already approved vaccines is still uncertain. The current study proposes a therapy whose foundation lies in the important role that innate immunity may have, by preventing the disease from progressing to the acute phase that may eventually lead to the patient’s death. Our focus is on NK cells and their relevant role. Natural killer cells (NK) are considered the primary defense lymphocytes against virus-infected cells. They play a critical role in modulating the immune system. Preliminary studies in COVID-19 patients with severe disease, suggest a reduction in the number and function of NK cells, resulting in decreased clearance of infected and activated cells and unchecked elevation of inflammation markers that damage tissue. SARS-CoV-2 infection distorts the immune response towards a highly inflammatory phenotype. Restoring the effector functions of NK cells has the potential to correct the delicate immune balance needed to effectively overcome SARS-CoV-2 infection.
Publication: COVID-19 immunotherapy A mathematical model I | João Nuno Domingues Tavares, Emilie Gomes | Preprint , 1/ 2022 , Other Link (URL): https://www.cmup.pt/bibcite/reference/6814 | Mathematical Department Faculty of Sciences University of Porto Portugal | The pandemic caused by SARS-CoV-2 is responsible for a terrible health devastation with profoundly harmful consequences for the economic, social and political activities of communities on a global scale. Extraordinary efforts have been made by the world scientific community, who, in solidarity, shared knowledge so that effective vaccines could be produced quickly. However, it is still important to study therapies that can reduce the risk, until group immunity is reached, which, globally, will take a time that is still difficult to predict. On the other hand, the immunity time guaranteed by already approved vaccines is still uncertain. The current study proposes a therapy whose foundation lies in the important role that innate immunity may have, by preventing the disease from progressing to the acute phase that may eventually lead to the patient’s death. Our focus is on NK cells and their relevant role. Natural killer cells (NK) are considered the primary defense lymphocytes against virus-infected cells. They play a critical role in modulating the immune system. Preliminary studies in COVID-19 patients with severe disease, suggest a reduction in the number and function of NK cells, resulting in decreased clearance of infected and activated cells and unchecked elevation of inflammation markers that damage tissue. SARS-CoV-2 infection distorts the immune response towards a highly inflammatory phenotype. Restoring the effector functions of NK cells has the potential to correct the delicate immune balance needed to effectively overcome SARS-CoV-2 infection.

Format: SBML (L2V4)